The Aminocyclodextrin Ion Channel (Acd-IC) Family (TC 1.D.220)

Transporter Classification Database family. Class 1: Channels/Pores; subclass 1.D: Non-Ribosomally Synthesized Channels.

The AminoCycloDextrin Ion Channel (ACD-IC) Family

Gin and co-workers reported an aminocyclodextrin ion channel (15) that showed pH dependence due to the appended amino groups (see Fig below) (Madhavan and Gin 2007). The rate of cation transport as well as anion transport increased at a pH of 8 and above. The electrostatics of the cavity plays an important role in dictating ion transport rates. At low pH, the protonated amines strongly repel cations and attract anions. The strong anion complexation inhibits anion transport (Kumar and Madhavan 2023).

pH-dependence of ion transport driven by electrostatic interactions with aminocyclodextrins, 15.